GPR27 (G protein-coupled receptor 27)
Signalling relations curated in SPIKE. Organism: Homo sapiens.

Member of: Rhodopsin-alpha (family)